2,3,5-trimethyl-6-(12-hydroxy-5,10-dodecadiynyl)-1,4-benzoquinone
Macaca mulatta, Comparative Toxicogenomics Database, MeSH C036837

2,3,5-trimethyl-6-(12-hydroxy-5,10-dodecadiynyl)-1,4-benzoquinone results in decreased activity of protein:
- ALOX5 (PMID 2724698)
